# rnt-lhr

Organism: Escherichia coli K-12 MG1655
Source: RegulonDB 14.5
Location: 1728347-1733703, forward strand
Promoter sequences: the transcription start is the capital letter

Genes in order:
1. rnt (b1652): ribonuclease T
2. lhr (b1653): ATP-dependent helicase/uracil glycosylase Lhr

Transcription units:
- lhr, from promoter lhrp (sigma24), start -734 from lhr, sequence caagtaatatttgtcataatgcgcgctgcaatttatccgtattaagagaatcagatgtccGataacgctcaacttaccggt; ends at a mapped terminator. Weak evidence, PMID 16336047, 7559321.
- rnt, lhr, from promoter rntp (sigma70), start -27 from rnt, sequence gaactcatcgcgcccgcatctttactgcatcgacaagtaatatttgtcataatgcgcgctGcaatttatccgtattaagag; ends at a mapped terminator. Strong evidence, PMID 1460056.
